PDE6D (phosphodiesterase 6D, cGMP-specific, rod, delta)
Signalling relations curated in SPIKE. Organism: Homo sapiens.

- Interacts with: GNAI1 (IP) [PMID 16189514]; RHOA (IP) [PMID 16189514]; ARL15 (IP) [PMID 16169070]; ARL2 (IP) [PMID 16189514, 18588884]; CETN3 (IP) [PMID 16169070]; RHEB (IP) [PMID 16189514]; CDC42 (IP) [PMID 16169070]; RPGR (IP) [PMID 16189514]; RAD23A (IP) [PMID 16189514, 16713569]; RAB13 (IP) [PMID 9712853, 16189514]; ARL3 (IP) [PMID 16169070]; RAP1A (IP) [PMID 16189514]; RASA1 (IP) [PMID 16189514]; RAP2B (IP) [PMID 16189514]; FAM219A (IP) [PMID 16169070]; RAB18 (IP) [PMID 16169070]